EXG1 (SGD:S000004291)
GO-CAM causal activity model. Organism: Saccharomyces cerevisiae S288C.

Annotated activities:
- EXG1 has glucan endo-1,6-beta-glucosidase activity [direct assay: PMID 11471729]
- EXG1 has glucan exo-1,3-beta-glucosidase activity [direct assay, sequence similarity: PMID 11471729, PMID 9748433]
- EXG1 acts in glucan metabolic process [mutant phenotype: PMID 7565587]
- EXG1 acts in fungal-type cell wall organization [sequence similarity: PMID 9748433]
Other statements:
- EXG1 (located in extracellular region) [direct assay: PMID 19129178]
- EXG1 (located in fungal-type cell wall) [direct assay: PMID 9748433]
- EXG1 (located in fungal-type vacuole) [high throughput direct assay: PMID 26928762]